Curated chemical-gene interactions, Comparative Toxicogenomics Database
Organism: Mus musculus

The compound results in increased expression of mRNA:
- Apln, Cpt1c, Il6, Kcnc3, Pnpla2, Ppara, Pparg, Tnf (PMID 36460224)
- Ddit3, Gadd45a (PMID 26867644)

The compound affects the expression of mRNA:
- Hmox1, Nfe2l2, Nqo1 (PMID 36460224)

The compound results in decreased expression of mRNA:
- Acaca (PMID 36460224)

The compound results in decreased expression of protein:
- Gpx1 (PMID 26867644)

Interactions in context:
- the compound inhibits the reaction [Dietary Fats results in increased expression of APLN mRNA] (PMID 36460224)
- Acetylcysteine inhibits the reaction [the compound results in increased expression of GADD45A mRNA] (PMID 26867644)
- Acetylcysteine inhibits the reaction [the compound results in decreased expression of GPX1 protein] (PMID 26867644)
- the compound inhibits the reaction [Dietary Fats results in increased expression of KCNC3 mRNA] (PMID 36460224)
- the compound binds to and results in increased activity of OR5D18 protein (PMID 21142015)

Effects on cell and tissue processes:
- Acetylcysteine inhibits the reaction [the compound results in increased positive regulation of cell death], in Melanocytes, Cell Line, Tumor (PMID 26867644)
- the compound results in increased positive regulation of cell death, in Melanocytes, Cell Line, Tumor (PMID 26867644)
- Acetylcysteine inhibits the reaction [the compound results in increased positive regulation of reactive oxygen species biosynthetic process], in Melanocytes, Cell Line, Tumor (PMID 26867644)
- the compound results in increased positive regulation of reactive oxygen species biosynthetic process, in Melanocytes, Cell Line, Tumor (PMID 26867644)
- the compound results in decreased righting reflex (PMID 36460224)

Compound: raspberry ketone (MeSH C035522)
